Pathway figure: GAS6/TAM signaling pathway
Paper: GAS6/TAM Pathway Signaling in Hemostasis and Thrombosis. Luke A. Law, et al. Front Med (Lausanne). 2018;5:137. PMC5954114, F2
Automatic matches of the figure's words to Homo sapiens gene names (unchecked): GAS6, TAM, GRB2

Caption: Schematic representation of GAS6/TAM signaling pathway. This figure depicts the signal transduction cascade initiated by GAS6 binding to TYRO3, AXL, or MERTK and the complementary contribution of the ADP/P2Y signaling pathway.
